# RKM4

Organism: Saccharomyces cerevisiae
Source: iPTMnet
Note: the organism is that of the substrates

Substrates (methylation sites) (2):
- RPL42A (60S ribosomal protein eL42 RPL42A): K55 (UniProt); PMID 18957409
- RPL42B (60S ribosomal protein eL42 RPL42B): K55 (UniProt); PMID 18957409
